SynGO synapse annotation of Camkv
GO-CAM causal activity model. Organism: Mus musculus.
Rationale: Fig 2 CaMKv regulates dendritic spine density through Ca2+/ calmodulin. literal "CaMKv knockdown by either shRNA significantly reduced dendritic spine density (Fig. 2b,c; Supplementary Fig. 2b,c). Co-transfection of RNA interference (RNAi)-resistant CaMKv constructs with the shRNA in cultured neurons rescued the reduced spine density, suggesting that the observed spine defects were due to CaMKv depletion (Fig. 2b,c)."Consistent with spine density reduction, CaMKv knockdown reduced mEPSC frequency" Fig 5 CaMKv knockdown in vivo reduces spine density and impairs basal synaptic neurotransmission and L-LTP Literal "Consistent with the findings in dissociated hippocampal neurons, CaMKv shRNA virus injection into the mouse hippocampus significantly decreased spine density in CA1 neurons compared with the control virus injection (Fig. 5e,f). Extracellular field recording of CA1 neurons also revealed attenuated synaptic transmission indicated by the ratio of the field excitatory postsynaptic potential (fEPSP)amplitude to fibre volley (Fig. 5g). Therefore, CaMKv function in spine maintenance contributes to normal synaptic transmission in mouse hippocampus. we investigated whether CaMKv contributes to L-LTP. L-LTP was significantly attenuated after CaMKv knockdown, while NMDA receptor-dependent long-term depression was unchanged (Fig. 5h,i; Supplementary Fig. 5c).These findings suggest that CaMKv is required for both synaptic transmission and protein synthesis-dependent LTP in the hippocampus. 9/11/2017 Pim - The term 'maintenance' used in this paper means that CaMKv is needed to keep the spine shape intact after LTP stimuli. I therefore selected term 'regulation of modification of postsynaptic structure (GO:0099159)' where modification represents the response to stimulus. - The authors show effects on basic ST and LTP: "CaMKv is required for synaptic transmission and late-phase LTP". This can be translated into a term "modification of synaptic transmission". Experimental description: Experiments were done in mouse and rats Fig.5: Literal "Virus injection was performed using 2-3-month-old adult C57/B6 mice." Fig.2: "Sprague-Dawley rat embryos were killed at embryonic day 18. The cortical neurons were seeded on a culture plate or culture dishes 9/11/2017 Pim - Mouse annotation was made based on Fig.5.
Gene products: Camkv

Annotated activities:
1. activity of Camkv [RNAi, cell-based assay, confocal microscopy, field potential recording, immunodetection assay, patch-clamp recording: PMID 27796283]
   part of: regulation of modification of postsynaptic structure (occurs in glutamatergic synapse (part of hippocampal formation)) [PMID 27796283]